BRAF (Homo sapiens): relations recorded in INOH
Pathway Commons derived these pairs by rule from the database's reactions. Any PMIDs belong to those reactions, and may not test the pair. Where INOH names a whole class, such as kinases, every member is listed, tested or not.

BRAF changes the state of AKT1 [PMID 13678960, 15996891, 16303314]; AKT2 [PMID 13678960, 15996891, 16303314]; AKT3 [PMID 13678960, 15996891, 16303314]; MAP2K1 [PMID 1330321, 7565670, 7565795, 7706312, 7731720, 7731726 and 191 more]; MAP2K2 [PMID 7565670, 7565795, 7706312, 7731720, 7760801, 7760835 and 136 more].
BRAF controls phosphorylation of AKT1 [PMID 15996891, 16303314]; AKT2 [PMID 15996891, 16303314]; AKT3 [PMID 15996891, 16303314]; MAP2K1 [PMID 1330321, 7706312, 7731720, 7731726, 7760835, 7898932 and 151 more]; MAP2K2 [PMID 7706312, 7731720, 7760835, 7898932, 8223433, 8607979 and 93 more].
BRAF has its phosphorylation controlled by PPP2R1A [PMID 8637718, 11325826, 11494123, 11756411, 12932319, 14530258 and 20 more]; PPP2R1B [PMID 8637718, 11325826, 11494123, 11756411, 12932319, 14530258 and 20 more]; PPP2R2B [PMID 17097148, 19933846]; PPP2R2C [PMID 17097148]; PPP2R3A [PMID 17097148]; PPP2R3B [PMID 17097148]; PPP2R5A [PMID 8637718, 11325826, 11494123, 11756411, 12932319, 14530258 and 20 more]; PPP2R5B [PMID 8637718, 11325826, 11494123, 11756411, 12932319, 14530258 and 20 more]; PPP2R5C [PMID 8637718, 11325826, 11494123, 11756411, 12932319, 14530258 and 20 more]; PPP2R5D [PMID 8637718, 11325826, 11494123, 11756411, 12932319, 14530258 and 20 more]; PPP2R5E [PMID 8637718, 11325826, 11494123, 11756411, 12932319, 14530258 and 20 more]; PTPA [PMID 17097148].
BRAF has its state changed by PPP2R1A [PMID 8637718, 11325826, 11494123, 11756411, 12932319, 14530258 and 21 more]; PPP2R1B [PMID 8637718, 11325826, 11494123, 11756411, 12932319, 14530258 and 21 more]; PPP2R5A [PMID 8637718, 11325826, 11494123, 11756411, 12932319, 14530258 and 21 more]; PPP2R5B [PMID 8637718, 11325826, 11494123, 11756411, 12932319, 14530258 and 21 more]; PPP2R5C [PMID 8637718, 11325826, 11494123, 11756411, 12932319, 14530258 and 21 more]; PPP2R5D [PMID 8637718, 11325826, 11494123, 11756411, 12932319, 14530258 and 21 more]; PPP2R5E [PMID 8637718, 11325826, 11494123, 11756411, 12932319, 14530258 and 21 more].